Pathway: peptidoglycan recycling
Organism: Bradyrhizobium diazoefficiens (strain JCM 10833 / BCRC 13528 / IAM 13628 / NBRC 14792 / USDA 110)

Class: Cell wall biogenesis

Member: Anhydro-N-acetylmuramic acid kinase, gene anmK (blr4331), UniProt Q89M62, EC 2.7.1.170
  1,6-anhydro-N-acetyl-beta-muramate + ATP + H2O = N-acetyl-D-muramate 6-phosphate + ADP + H(+) [RHEA:24952]
  Evidence for the pathway: by sequence model
